GPX2 (SGD:S000000448)
GO-CAM causal activity model. Organism: Saccharomyces cerevisiae S288C.

Annotated activities:
- GPX2 has glutathione peroxidase activity [PMID 10480913]
- GPX2 has glutathione peroxidase activity; input hydroperoxide [PMID 11875065]
- GPX2 acts in cellular response to oxidative stress [PMID 11445588]
- GPX2 has phospholipid-hydroperoxide glutathione peroxidase activity [PMID 11445588]
Other statements:
- GPX2 (located in cytoplasm) [PMID 14562095]
- GPX2 (located in nucleus) [PMID 14562095]